Limonene and pinene degradation (KEGG pathway; reactions matched in BKMS-react)

- alcohol dehydrogenase (EC 1.1.1.1) [Homo sapiens ADH1A, ADH1B, ADH1C, ADH6, ADH7, ADH5; Mus musculus Adh1, Adh7, Adh5; Saccharomyces cerevisiae S288C ADH1, ADH2, ADH3, ADH4, ADH5, SFA1; Escherichia coli K-12 yiaY, adhE, adhP, eutG, frmA; Arabidopsis thaliana ADH1, At1g22430, At1g22440, At1g32780, At1g64710, At4g22110, At5g24760, At5g42250, ADH2]; perillyl-alcohol dehydrogenase (EC 1.1.1.144); geraniol dehydrogenase (NAD+) (EC 1.1.1.347); aryl-alcohol dehydrogenase (EC 1.1.1.90) [Homo sapiens ADH1B, ADH1C]; (S)-limonene 6-monooxygenase (EC 1.14.14.51) [Homo sapiens CYP2C9, CYP2C19]: perillyl alcohol + NAD+ = perillyl aldehyde + NADH + H+
   note: natural substrates
   ids: KEGG R03945; MetaCyc PERILLYL-ALCOHOL-DEHYDROGENASE-RXN,RXN-20140; BRENDA BR29210,BS257291,BS425213
- limonene-1,2-diol dehydrogenase (EC 1.1.1.297): (1S,2S,4R)-menth-8-ene-1,2-diol + NAD+ = (1S,4R)-1-hydroxymenth-8-en-2-one + NADH + H+
   note: natural substrates
   ids: KEGG R06399; MetaCyc RXN-9949; BRENDA BR48900
- limonene-1,2-diol dehydrogenase (EC 1.1.1.297): (1R,2R,4S)-menth-8-ene-1,2-diol + NAD+ = (1R,4S)-1-hydroxymenth-8-en-2-one + NADH + H+
   note: natural substrates
   ids: KEGG R09388; MetaCyc RXN-9948; BRENDA BR48901
- carvone reductase (EC 1.3.99.25): (+)-dihydrocarvone + acceptor = (-)-carvone + reduced acceptor
   note: natural substrates, generic
   ids: KEGG R06373; MetaCyc RXN-9403; BRENDA BR48902
- carvone reductase (EC 1.3.99.25): (-)-isodihydrocarvone + acceptor = (+)-carvone + reduced acceptor
   note: natural substrates, generic
   ids: KEGG R06372; MetaCyc RXN-9419; BRENDA BR48903
-  (EC 1.14.13); alpha-pinene monooxygenase (EC 1.14.13.155): (-)-alpha-pinene + NADH + H+ + O2 = alpha-pinene oxide + NAD+ + H2O
   note: natural substrates
   ids: KEGG R06406; MetaCyc RXN-12972; BRENDA BR50101
- (+)-borneol dehydrogenase (EC 1.1.1.198); dihydrocarveol dehydrogenase (EC 1.1.1.296): (+)-dihydrocarveol + NAD+ = (-)-dihydrocarvone + NADH
   note: natural substrates
   ids: KEGG R06383; MetaCyc RXN-9429; BRENDA BS187487
- benzaldehyde dehydrogenase (NAD+) (EC 1.2.1.28) [Homo sapiens ALDH1A1, ALDH1B1, ALDH3A1, ALDH3B1; Mus musculus Aldh1a1, Aldh1b1, Aldh3a1, Aldh3b1; Bacillus subtilis subsp. subtilis str. 168 yfmT]; aldehyde dehydrogenase (NAD+) (EC 1.2.1.3) [Homo sapiens ALDH1A1, ALDH1B1, ALDH3A2, ALDH3B2, ALDH7A1, ALDH9A1, ALDH2; Mus musculus Aldh1a1, Aldh1a7, Aldh1b1, Aldh3a2, Aldh3b2, Aldh3b3, Aldh7a1, Aldh9a1, Aldh2; Saccharomyces cerevisiae S288C ALD2, ALD3, HFD1; Arabidopsis thaliana ALDH22A1, ALDH2B4, ALDH2B7, ALDH2C4, ALDH3F1, ALDH3H1, ALDH3I1, ALDH7B4; Bacillus subtilis subsp. subtilis str. 168 ywdH, aldX, dhaS, aldY]: perillaldehyde + NAD+ + H2O = perillic acid + NADH
   note: natural substrates
   ids: KEGG R06366; MetaCyc RXN-14280; BRENDA BS258079
- limonene-1,2-epoxide hydrolase (EC 3.3.2.8): limonene-1,2-epoxide + H2O = limonene-1,2-diol
   note: Involved in the monoterpene degradation pathway of the actinomycete Rhodococcus erythropolis.  The enzyme hydrolyzes several alicyclic and 1-methyl-substituted epoxides, such as 1-methylcyclohexene oxide, indene oxide and cyclohexene oxide.  It differs from the previously described epoxide hydrolases (EC 3.3.2.3, EC 3.3.2.4, EC 3.3.2.6, and EC 3.3.2.7) as it is not inhibited by 2-bromo-4'-nitroacetophenone, diethyl pyrocarbonate, 4-fluorochalcone oxide or 1,10-phenanthroline.; natural substrates
   ids: KEGG R05784; MetaCyc 3.3.2.8-RXN,RXN-9412; BRENDA BS378705
- dihydrocarveol dehydrogenase (EC 1.1.1.296): (1R,2R,4R)-dihydrocarveol + NAD+ = (1R,4R)-dihydrocarvone + NADH + H+
   note: natural substrates
   ids: KEGG R06376; MetaCyc RXN-9424; BRENDA BS395039
- dihydrocarveol dehydrogenase (EC 1.1.1.296): (1R,2S,4R)-neo-dihydrocarveol + NAD+ = (1R,4R)-dihydrocarvone + NADH + H+
   note: natural substrates
   ids: KEGG R06378; MetaCyc RXN-9392; BRENDA BS395042
- dihydrocarveol dehydrogenase (EC 1.1.1.296): (1S,2R,4R)-neoisodihydrocarveol + NAD+ = (1S,4R)-iso-dihydrocarvone + NADH + H+
   note: natural substrates
   ids: KEGG R06384; MetaCyc RXN-9434; BRENDA BS395049
- dihydrocarveol dehydrogenase (EC 1.1.1.296): (1S,2S,4R)-iso-dihydrocarveol + NAD+ = (1S,4R)-iso-dihydrocarvone + NADH + H+
   note: natural substrates
   ids: KEGG R06382; MetaCyc RXN-9433; BRENDA BS395050
- (S)-limonene 6-monooxygenase (EC 1.14.14.51) [Homo sapiens CYP2C9, CYP2C19]: (S)-limonene + [reduced NADPH-hemoprotein reductase] + O2 = (-)-trans-carveol + [oxidized NADPH-hemoprotein reductase] + H2O
   note: natural substrates, generic, protein
   ids: KEGG R02468; BRENDA BR36764
- (S)-limonene 7-monooxygenase (EC 1.14.14.52) [Homo sapiens CYP2C9, CYP2C19]: (S)-limonene + [reduced NADPH-hemoprotein reductase] + O2 = (-)-perillyl alcohol + [oxidized NADPH-hemoprotein reductase] + H2O
   note: natural substrates, generic, protein
   ids: KEGG R02470; BRENDA BR36765
- limonene 1,2-monooxygenase (EC 1.14.13.107): (S)-Limonene + NADPH + Oxygen + H+ <=> (4S)-Limonene-1,2-epoxide + NADP+ + H2O
   note: NADH (see R09385); natural substrates
   ids: KEGG R09389; MetaCyc RXN-9409
- limonene 1,2-monooxygenase (EC 1.14.13.107): (S)-Limonene + NADH + H+ + Oxygen <=> (4S)-Limonene-1,2-epoxide + NAD+ + H2O
   note: NADPH (see R09389); natural substrates
   ids: KEGG R09385; MetaCyc RXN-9409_WOP
- (R)-limonene 6-monooxygenase (EC 1.14.14.53) [Homo sapiens CYP2C9, CYP2C19]: (R)-limonene + [reduced NADPH-hemoprotein reductase] + O2 = (+)-trans-carveol + [oxidized NADPH-hemoprotein reductase] + H2O
   note: natural substrates, generic, protein
   ids: KEGG R06119; BRENDA BR47606
- limonene 1,2-monooxygenase (EC 1.14.13.107): (R)-limonene + NADPH + H+ + O2 = 1,2-epoxymenth-8-ene + NADP+ + H2O
   note: natural substrates
   ids: KEGG R09393; MetaCyc RXN-9407; BRENDA BR49012
- limonene 1,2-monooxygenase (EC 1.14.13.107): (R)-limonene + NADH + H+ + O2 = 1,2-epoxymenth-8-ene + NAD+ + H2O
   note: natural substrates
   ids: KEGG R06398; MetaCyc RXN-9407_WOP; BRENDA BR49012_WOP
- monoterpene epsilon-lactone hydrolase (EC 3.1.1.83): 4-isopropenyl-7-methyloxepan-2-one + H2O = 6-hydroxy-3-isopropenylheptanoate
   note: natural substrates
   ids: KEGG R06392; MetaCyc RXN-9393; BRENDA BR48911
-  (EC 6.2.1);  (EC 6.2.1.M31): ATP + perillate + coenzyme A = perillyl-CoA + AMP + diphosphate
   note: perillyl-CoA synthetase   see R06367; natural substrates
   ids: KEGG R06368; MetaCyc RXN-20141
-  (EC 6.2.1): (3R)-3-isopropenyl-6-oxoheptanoate + coenzyme A + ATP = (3R)-3-isopropenyl-6-oxoheptanoyl-CoA + ADP + phosphate
   note: 3-isopropenyl-6-oxoheptanoyl-CoA synthetase   see R06515; natural substrates
   ids: KEGG R06396; MetaCyc RXN-9406
- no enzyme assigned; monocyclic monoterpene ketone monooxygenase (EC 1.14.13.105): (1S,4R)-1-Hydroxy-2-oxolimonene + NADPH + Oxygen + H+ <=> (4R)-7-Hydroxy-4-isopropenyl-7-methyl-2-oxo-oxepanone + NADP+ + H2O
   note: subsequently R09392; natural substrates
   ids: KEGG R06400; MetaCyc RXN-9415
- monocyclic monoterpene ketone monooxygenase (EC 1.14.13.105); no enzyme assigned: (1R,4S)-1-Hydroxy-2-oxolimonene + NADPH + Oxygen + H+ <=> (4S)-7-Hydroxy-4-isopropenyl-7-methyl-2-oxo-oxepanone + NADP+ + H2O
   note: subsequently R09391; natural substrates
   ids: KEGG R09390; MetaCyc RXN-9416
- monocyclic monoterpene ketone monooxygenase (EC 1.14.13.105): (1R,4S)-Iso-dihydrocarvone + NADPH + Oxygen + H+ <=> (4S,7R)-4-Isopropenyl-7-methyl-2-oxo-oxepanone + NADP+ + H2O
   note: natural substrates
   ids: KEGG R06387; MetaCyc RXN-9420
- monocyclic monoterpene ketone monooxygenase (EC 1.14.13.105): (1S,4S)-Dihydrocarvone + NADPH + Oxygen + H+ <=> (3S,6S)-6-Isopropenyl-3-methyl-2-oxo-oxepanone + NADP+ + H2O
   note: natural substrates
   ids: KEGG R06389; MetaCyc RXN-9431
- monocyclic monoterpene ketone monooxygenase (EC 1.14.13.105): (1S,4R)-Iso-dihydrocarvone + NADPH + Oxygen + H+ <=> (3S,6R)-6-Isopropenyl-3-methyl-2-oxo-oxepanone + NADP+ + H2O
   note: natural substrates
   ids: KEGG R06388; MetaCyc RXN-9435
-  (EC 1.14): alpha-Pinene + Reduced acceptor + Oxygen <=> Myrtenol + H2O + Acceptor
   note: unclear reaction; natural substrates, generic
   ids: KEGG R06401
-  (EC 1.1): Myrtenol + Oxygen + Acceptor <=> Myrtenal + 2 H2O + Reduced acceptor
   note: unclear reaction; natural substrates, generic
   ids: KEGG R06402
-  (EC 1.14): alpha-Pinene + Oxygen + 2 H+ + 2 e- <=> Pinocarveol + H2O
   note: natural substrates
   ids: KEGG R06404
- dihydrocarveol dehydrogenase (EC 1.1.1.296): (1R,2S,4S)-Neoiso-dihydrocarveol + NAD+ <=> (1R,4S)-Iso-dihydrocarvone + NADH + H+
   note: natural substrates
   ids: KEGG R06379; MetaCyc RXN-9425
- dihydrocarveol dehydrogenase (EC 1.1.1.296): (1R,2R,4S)-Iso-dihydrocarveol + NAD+ <=> (1R,4S)-Iso-dihydrocarvone + NADH + H+
   note: natural substrates
   ids: KEGG R06377; MetaCyc RXN-9426
- dihydrocarveol dehydrogenase (EC 1.1.1.296): (1S,2R,4S)-Neo-dihydrocarveol + NAD+ <=> (1S,4S)-Dihydrocarvone + NADH + H+
   note: natural substrates
   ids: KEGG R06385; MetaCyc RXN-9430
- no enzyme assigned: (4R,6R)-cis-Carveol <=> (-)-Carvone
   note: unclear reaction, carveol dehydrogenase; natural substrates
   ids: KEGG R06374
- no enzyme assigned: (4S,6S)-cis-Carveol <=> (+)-(S)-Carvone
   note: unclear reaction; natural substrates
   ids: KEGG R06375
- no enzyme assigned: (3S)-6-Hydroxy-3-isopropenyl-heptanoate <=> (3S)-3-Isopropenyl-6-oxoheptanoate
   note: unclear reaction; natural substrates
   ids: KEGG R06395
-  (EC 1.2.1): trans-2-Methyl-5-isopropylhexa-2,5-dienal + NAD+ + H2O <=> trans-2-Methyl-5-isopropylhexa-2,5-dienoic acid + NADH + H+
   note: natural substrates
   ids: KEGG R06408
- alpha-pinene-oxide decyclase (EC 5.5.1.10): alpha-pinene oxide = (Z)-2-methyl-5-isopropylhexa-2,5-dienal
   note: natural substrates
   ids: KEGG R04040; MetaCyc ALPHA-PINENE-OXIDE-DECYCLASE-RXN; BRENDA BR48378
-  (EC 6.2.1): Perillic acid + CoA + ATP <=> Perillyl-CoA + H2O + ADP + Orthophosphate
   note: perillyl-CoA synthetase   see R06368; natural substrates
   ids: KEGG R06367
- monocyclic monoterpene ketone monooxygenase (EC 1.14.13.105): (1R,4R)-dihydrocarvone + NADPH + H+ + O2 = (4R,7R)-4-isopropenyl-7-methyl-2-oxo-oxepanone + NADP+ + H2O
   note: natural substrates
   ids: KEGG R06386; MetaCyc RXN-9391; SABIO-RK 12383; BRENDA BS395043
- no enzyme assigned: (1R,4R)-Dihydrocarvone <=> (1S,4R)-Iso-dihydrocarvone
   note: unclear reaction; natural substrates
   ids: KEGG R06380; MetaCyc RXN-9427
- no enzyme assigned; carveol dehydrogenase (EC 1.1.1.243); 2-alkenal reductase (NADP+) (EC 1.3.1.102): (-)-trans-carveol + NADP+ = (-)-carvone + NADPH + H+
   note: natural substrates
   ids: KEGG R03114; MetaCyc CARVEOL-DEHYDROGENASE-RXN; SABIO-RK 2951; BRENDA BR29279
- limonene-1,2-epoxide hydrolase (EC 3.3.2.8): (4S)-Limonene-1,2-epoxide + H2O <=> (1R,2R,4S)-Limonene-1,2-diol
   note: Involved in the monoterpene degradation pathway of the actinomycete Rhodococcus erythropolis.  The enzyme hydrolyzes several alicyclic and 1-methyl-substituted epoxides, such as 1-methylcyclohexene oxide, indene oxide and cyclohexene oxide.  It differs from the previously described epoxide hydrolases (EC 3.3.2.3, EC 3.3.2.4, EC 3.3.2.6, and EC 3.3.2.7) as it is not inhibited by 2-bromo-4'-nitroacetophenone, diethyl pyrocarbonate, 4-fluorochalcone oxide or 1,10-phenanthroline.; natural substrates
   ids: KEGG R09387; MetaCyc RXN-9413
- (+)-trans-carveol dehydrogenase (EC 1.1.1.275): (+)-trans-carveol + NAD+ = (+)-(S)-carvone + NADH + H+
   note: natural substrates
   ids: KEGG R06117; MetaCyc RXN-9397; BRENDA BR47616
-  (EC 4.2.1): Perillyl-CoA + H2O <=> 2-Hydroxy-4-isopropenylcyclohexane-1-carboxyl-CoA
   note: perillyl-CoA hydratase; natural substrates
   ids: KEGG R06369; MetaCyc RXN-20142
-  (EC SPONTANEOUS); monocyclic monoterpene ketone monooxygenase (EC 1.14.13.105): (4R)-7-Hydroxy-4-isopropenyl-7-methyl-2-oxo-oxepanone <=> (3R)-3-Isopropenyl-6-oxoheptanoate
   note: spontaneous (following R06400); natural substrates
   ids: KEGG R09392; MetaCyc RXN-9417
- monocyclic monoterpene ketone monooxygenase (EC 1.14.13.105);  (EC SPONTANEOUS): (4S)-7-Hydroxy-4-isopropenyl-7-methyl-2-oxo-oxepanone <=> (3S)-3-Isopropenyl-6-oxoheptanoate
   note: spontaneous (following R09390); natural substrates
   ids: KEGG R09391; MetaCyc RXN-9418
- monoterpene epsilon-lactone hydrolase (EC 3.1.1.83): (3S,6S)-6-Isopropenyl-3-methyl-2-oxo-oxepanone + H2O <=> (5S)-6-Hydroxy-5-isopropenyl-2-methylhexanoate
   note: natural substrates
   ids: KEGG R06393; MetaCyc RXN-9432
- monoterpene epsilon-lactone hydrolase (EC 3.1.1.83): (3S,6R)-6-Isopropenyl-3-methyl-2-oxo-oxepanone + H2O <=> (5R)-6-Hydroxy-5-isopropenyl-2-methylhexanoate
   note: natural substrates
   ids: KEGG R06391; MetaCyc RXN-9436
-  (EC 1.1): 2-Hydroxy-4-isopropenylcyclohexane-1-carboxyl-CoA + Acceptor <=> 4-Isopropenyl-2-oxy-cyclohexanecarboxyl-CoA + Reduced acceptor
   note: 2-hydroxy-4-isopropenylcyclohexane-1-carboxyl-CoA dehydrogenase; natural substrates, generic
   ids: KEGG R06370
-  (EC 1.2): Myrtenal + H2O + Acceptor <=> Myrtenic acid + Reduced acceptor
   note: unclear reaction; natural substrates, generic
   ids: KEGG R06403
-  (EC 1.1): Pinocarveol <=> Pinocarvone + H+
   note: unclear reaction; natural substrates
   ids: KEGG R06405
- no enzyme assigned: (1R,4S)-Iso-dihydrocarvone <=> (1S,4S)-Dihydrocarvone
   note: unclear reaction; natural substrates
   ids: KEGG R06381; MetaCyc RXN-9428
-  (EC 6.2.1): (3S)-3-Isopropenyl-6-oxoheptanoate <=> (3S)-3-Isopropenyl-6-oxoheptanoyl-CoA
   note: unclear reaction; natural substrates
   ids: KEGG R06397
-  (EC 6.2.1): trans-2-Methyl-5-isopropylhexa-2,5-dienoic acid + ATP + CoA <=> trans-2-Methyl-5-isopropylhexa-2,5-dienoyl-CoA + AMP + Diphosphate
   note: natural substrates
   ids: KEGG R06410
-  (EC 1.2.1): (Z)-2-Methyl-5-isopropylhexa-2,5-dienal + NAD+ + H2O <=> cis-2-Methyl-5-isopropylhexa-2,5-dienoic acid + NADH + H+
   note: natural substrates
   ids: KEGG R06407
- monoterpene epsilon-lactone hydrolase (EC 3.1.1.83): (4R,7R)-4-Isopropenyl-7-methyl-2-oxo-oxepanone + H2O <=> (3R)-6-Hydroxy-3-isopropenyl-heptanoate
   note: natural substrates
   ids: KEGG R06390
-  (EC 6.2.1): (3R)-3-Isopropenyl-6-oxoheptanoate + CoA + ATP <=> (3R)-3-Isopropenyl-6-oxoheptanoyl-CoA + H2O + AMP + Diphosphate
   note: 3-isopropenyl-6-oxoheptanoyl-CoA synthetase   see R06396; natural substrates
   ids: KEGG R06515
-  (EC 3.7.1): 4-Isopropenyl-2-oxy-cyclohexanecarboxyl-CoA + H2O <=> 3-Isopropenylpimelyl-CoA
   note: 4-isopropenyl-2-ketocyclohexane-1-carboxyl-CoA hydrolase; natural substrates
   ids: KEGG R06371
- enoyl-CoA hydratase (EC 4.2.1.17) [Homo sapiens HADHA, ECHS1, EHHADH; Mus musculus Hadha, Echs1, Ehhadh; Escherichia coli K-12 fadB, fadJ, paaF; Arabidopsis thaliana AIM1, ECHIA, At4g16800, MFP2; Bacillus subtilis subsp. subtilis str. 168 fadB]: trans-2-Methyl-5-isopropylhexa-2,5-dienoyl-CoA + H2O <=> 3-Hydroxy-2,6-dimethyl-5-methylene-heptanoyl-CoA
   note: unclear reaction; natural substrates
   ids: KEGG R06412
-  (EC 6.2.1): cis-2-Methyl-5-isopropylhexa-2,5-dienoic acid + ATP + CoA <=> cis-2-Methyl-5-isopropylhexa-2,5-dienoyl-CoA + AMP + Diphosphate
   note: natural substrates
   ids: KEGG R06409
- no enzyme assigned: (3R)-6-Hydroxy-3-isopropenyl-heptanoate <=> (3R)-3-Isopropenyl-6-oxoheptanoate
   note: unclear reaction, 6-hydroxy-3-isopropenylheptanoate dehydrogenase; natural substrates
   ids: KEGG R06394
-  (EC 1.1): 3-Hydroxy-2,6-dimethyl-5-methylene-heptanoyl-CoA + NAD+ <=> 2,6-Dimethyl-5-methylene-3-oxo-heptanoyl-CoA + NADH + H+
   note: natural substrates
   ids: KEGG R06413
- enoyl-CoA hydratase (EC 4.2.1.17) [Homo sapiens HADHA, ECHS1, EHHADH; Mus musculus Hadha, Echs1, Ehhadh; Escherichia coli K-12 fadB, fadJ, paaF; Arabidopsis thaliana AIM1, ECHIA, At4g16800, MFP2; Bacillus subtilis subsp. subtilis str. 168 fadB]: cis-2-Methyl-5-isopropylhexa-2,5-dienoyl-CoA + H2O <=> 3-Hydroxy-2,6-dimethyl-5-methylene-heptanoyl-CoA
   note: unclear reaction; natural substrates
   ids: KEGG R06411
-  (EC 2.3.1): 2,6-Dimethyl-5-methylene-3-oxo-heptanoyl-CoA + CoA <=> 3-Isopropylbut-3-enoyl-CoA + Propanoyl-CoA
   note: natural substrates
   ids: KEGG R06414
-  (EC 3.1.2): 3-Isopropylbut-3-enoyl-CoA + H2O <=> 3-Isopropyl-3-butenoic acid + CoA
   note: natural substrates
   ids: KEGG R06415
Gene names in square brackets are Swiss-Prot proteins with that EC number.